Organism: Homo sapiens

Steps in order:

Step 1: GTP + H2O → formate + 7,8-dihydroneopterin triphosphate + H+
Maximal activity for the recombinant enzyme was measured at 292 nmol/min/mg protein by formation of dihydroneopterin (PMID 8068008). The enzyme uses GTP as a sole substrate (PMID 2500984).
Inputs: H2O + GTP
Outputs: H+ + formate + 7,8-dihydroneopterin triphosphate
Takes place in: cytosol
Catalysed by: GTP cyclohydrolase I | GTP cyclohydrolase I (GCH1) (EC 3.5.4.16)
Where:
  GTP cyclohydrolase I = complex of 8 GTP cyclohydrolase I (GCH1)
PMID: 2500984, 8068008
Leads to: step 2

Step 2: 7,8-dihydroneopterin triphosphate → PPPi + 6-pyruvoyl tetrahydropterin + H+
Vmax of the purified recombinant protein was 0.84 μmol/min/mg protein (PMID 8216273). Activity of the native purified enzyme was 8-fold lower.
Inputs: 7,8-dihydroneopterin triphosphate
Outputs: 6-pyruvoyl tetrahydropterin + PPPi + H+
Takes place in: cytosol
Catalysed by: PTPS (PTS) | PTPS; activated by Zn2+; activated by Mg2+ (EC 4.2.3.12)
Where:
  6-pyruvoyl tetrahydropterin = dyspropterin
  PTPS = complex of 6 PTPS (PTS)
PMID: 8307017, 8216273, 3536512
Leads to: step 3

Step 3: 6-pyruvoyl tetrahydropterin + 2 NADPH + 2 H+ → L-erythro-5,6,7,8-tetrahydrobiopterin + 2 NADP+
Inputs: 2 NADPH + 6-pyruvoyl tetrahydropterin + 2 H+
Outputs: L-erythro-5,6,7,8-tetrahydrobiopterin + 2 NADP+
Takes place in: cytosol
Catalysed by: SPR | SIMILAR TO SEPIAPTERIN REDUCTASE (HS17171-MONOMER) (EC 1.1.1.153)
Where:
  SPR (as a complex) = complex of 2 SPR
PMID: 8304110

Genes (4): GCH1, HS17171-MONOMER, PTS, SPR

These steps make up the pathway: tetrahydrobiopterin biosynthesis I
HumanCyc (Pathway Commons 12) PWY-5663

General Background tetrahydrobiopterin is a cofactor of several enzymes, including the aromatic amino acid hydroxylases cplx-7488, cplx66-161, and cplx-7067 (which are essential for the formation of the neurotransmitters dopamine, noradrenaline, adrenaline and serotonin - see catecholamine biosynthesis), all three nitric-oxide synthases (NOS) cplx-6585, cplx-6581, and cplx-6582 (see citrulline-nitric oxide cycle), and the enzyme cplx-7489. In addition, tetrahydrobiopterin has been proposed to be involved in promotion of neurotransmitter release in the brain (PMID 1680529) and regulation of human melanogenesis (PMID 8128228). Deffciency causes severe neurological disorders characterized by hyperphenylalaninaemia and monoamine neurotransmitter deffciency, and is also implicated in Parkinson's disease, Alzheimer's disease and depression ( (PMID 11592814, 10727395). tetrahydrobiopterin is present in probably every cell or tissue. About This Pathway tetrahydrobiopterin is formed de novo from GTP via a sequence of three enzymatic steps. The pathway involves two intermediates, 7,8-dihydroneopterin triphosphate and 6-pyruvoyl-5678-tetrahydropterin, which have been isolated, although they are rather unstable. The three enzymes of the pathway, GTP cyclohydrolase, cplx-7492 and cplx-7494, are required and sufficient. the final outcome of the pathway is 6R-L-erythro-5,6,7,8-tetrahydrobiopterin in mammals.
PMID: 12003348